Vinyl Chloride
organism not stated, Comparative Toxicogenomics Database, MeSH D014752

Interactions in context:
- CYP2E1 protein affects the metabolism of Vinyl Chloride (PMID 18420361)
- CYP2E1 protein results in increased metabolism of Vinyl Chloride (PMID 26962056)
- [CYP2E1 protein results in increased metabolism of Vinyl Chloride] which results in increased abundance of Ethylene Chlorohydrin (PMID 26962056)
